Prkce: innate immunity interactions
Curated in InnateDB. Organism: Mus musculus.

Ldb3 interacts with Prkce (physical association). anti tag coimmunoprecipitation, PMID 10391924; affinity chromatography technology, PMID 10391924
Phosphorylation of Ticam2 by Prkce (phosphorylation; Prkce as enzyme, Ticam2 as enzyme target). in-gel kinase assay, PMID 16757566
Phosphorylation of Stat3 by Prkce (phosphorylation; Prkce as enzyme, Stat3 as enzyme target). protein kinase assay, epidermis, PMID 17283176
Prkce interacts with Irak1 (physical association). anti bait coimmunoprecipitation, macrophage, bone marrow, PMID 20044140; affinity chromatography technology, PMID 20044140
Prkce physically interacts with Stat3 (physical interaction). coimmunoprecipitation, epidermis, PMID 17283176
Raf1 physically interacts with Prkce (physical interaction). coimmunoprecipitation, macrophage, bone marrow, PMID 16709817
Tnfrsf1a interacts with Prkce (physical association). coimmunoprecipitation, embryonic fibroblast cell line, PMID 19150425